7-cyano-7-deazaguanine biosynthesis in Chlorobium phaeovibrioides (strain DSM 265 / 1930) (Prosthecochloris vibrioformis (strain DSM 265))

Class: Purine metabolism

Member: 7-cyano-7-deazaguanine synthase, gene queC (Cvib_0587), UniProt A4SDQ0, EC 6.3.4.20
  7-carboxy-7-carbaguanine + NH4(+) + 2 ATP => 7-cyano-7-carbaguanine + 2 AMP + 2 diphosphate + 2 H(+) [RHEA:27982]
  7-carboxy-7-carbaguanine + ATP + H(+) => 7-carboxyadenylyl-7-carbaguanine + diphosphate [RHEA:85175]
  7-carboxyadenylyl-7-carbaguanine + NH4(+) => 7-amido-7-carbaguanine + AMP + 2 H(+) [RHEA:85179]
  7-amido-7-carbaguanine + ATP => 7-iminomethyladenylyl-7-carbaguanine + diphosphate [RHEA:85183]
  7-iminomethyladenylyl-7-carbaguanine => 7-cyano-7-carbaguanine + AMP + H(+) [RHEA:85187]
  Cofactors: Zn(2+)
  Function: Catalyzes the ATP-dependent conversion of 7-carboxy-7-deazaguanine (CDG) to 7-cyano-7-deazaguanine (preQ(0)).
  Evidence for the pathway: by sequence model
